Organism: Danio rerio
EC: 2.1.1.-
Specific function: Mitochondrial tRNA methyltransferase that mediates methylation of cytosine to 5-methylcytosine (m5C) at position 34 of mt-tRNA(Met). mt-tRNA(Met) methylation at cytosine(34) takes place at the wobble position of the anticodon and initiates the formation of 5-formylcytosine (f(5)c) at this position. mt-tRNA(Met) containing the f(5)c modification at the wobble position enables recognition of the AUA codon in addition to the AUG codon, expanding codon recognition in mitochondrial translation.
Domains: Nol1_Nop2_Fmu (PF01189)

## Associated metabolites
5-Formylcytosine

## Gene Ontology
Biological process: rRNA methylation; RNA methylation; regulation of mitochondrial translation; tRNA wobble base cytosine methylation
Cellular component: mitochondrial large ribosomal subunit; mitochondrion; mitochondrial matrix
Molecular function: tRNA binding; methyltransferase activity; tRNA (cytosine-5-)-methyltransferase activity

## References
PMID 23594743

Protein: tRNA (cytosine(34)-C(5))-methyltransferase, mitochondrial (gene NSUN3, UniProt Q4KMK0, HMDBP12342); also called NOL1/NOP2/Sun domain family member 3